Automatic matches of the figure's words to Homo sapiens gene names (unchecked): CYP7A1, CYP8B1, AKR1D1, AKR1C4, CYP27A1, HSD3B7, CYP7B1

Caption: Bile acid synthetic pathways. The conversion of cholesterol into bile acids occurs through two different pathways, i.e., the classical (or neutral) pathway and the alternative (or acidic) pathway, which is quantitatively less important. The classical pathway is initiated by cholesterol 7α-hydroxylase (encoded by CYP7A1) in the endoplasmic reticulum of hepatocytes, and the alternative pathway is initiated by mitochondrial sterol 27-hydroxylase (encoded by CYP27A1). In the liver, 3β-hydroxysteroid dehydrogenase (3βHSD, HSD3B7) converts 7α-hydroxycholesterol to 7α-hydroxy-4-cholesten-3-one (C4), which is used as a surrogate marker of bile acid synthesis. Sterol 12α-hydroxylase (encoded by CYP8B1) introduces a hydroxyl group at the steroid nucleus (at C-12), ultimately leading to the synthesis of cholic acid (CA). Without 12α-hydroxylation, chenodeoxycholic acid (CDCA) is generated. Aldos-keto reductase 1D1 (AKR1D1) and AKR1C4 catalyse isomerization and saturation of the steroid ring. CYP27A1 then catalyses steroid side-chain oxidation. CA and CDCA represent the two main end-products of the primary bile acid synthesis pathways in the human liver and are conjugated with glycine or taurine before secretion into bile. In the intestine, these primary bile acids are subjected to activities of bacterial bile salt hydrolases and dehydroxylases, generating the various secondary bile acid species.
Paper: Modulation of Bile Acid Metabolism to Improve Plasma Lipid and Lipoprotein Profiles. Boyan Zhang, et al. J Clin Med. 2022 Jan;11(1):4. PMC8745251, F1
Pathway figure: Bile Acid Metabolism to Improve Plasma Lipid and Lipoprotein Profiles
